Class: ligand-gated ion channel

Ligands:
(±)-cis-2-CAMP (agonist, full agonist, selective; human)
5-Me-IAA (agonist, full agonist, selective; human)
CACA (agonist; pEC50 4.1; rat; PMID 8386310)
isoguvacine (agonist, partial agonist, non-selective; human)
muscimol (agonist, partial agonist, non-selective; human)
cis-3-ACPBPA (antagonist, selective; human)
trans-3-ACPBPA (antagonist, selective; human)
TPMPA (antagonist, selective; human)
aza-THIP (antagonist, selective; human)
gaboxadol (antagonist, non-selective; human; PMID 14604650)
isonipecotic acid (antagonist, non-selective; human)
piperidine-4-sulphonic acid (antagonist, non-selective; human)
TBPS (channel blocker, non-selective; human)
picrotoxin (channel blocker, non-selective; human)

Target: GABAA receptor ρ1 subunit
Family: GABAA receptors
Genes: human GABRR1; mouse Gabrr1; rat Gabrr1